Reaction: 10Z-heptadecenoyl-CoA + H2O = CoA + (10Z)-heptadecenoic acid
Mass and charge balanced.

The same reaction in each source database:
- BiGG: Coenzyme A + H+ + 10Z-Heptadecenoic Acid = H2O H2O + 10Z-Heptadecenoyl Coenzyme A
- VMH: Water + 10Z-Heptadecenoyl Coenzyme A => h + Coenzyme A + 10Z-Heptadecenoic acid

Names: Palmitoyl Coenzyme A Hydrolase

Source identifiers: BiGG HMR_0242, VMH HMR_0242
MetaNetX MNXR158273
